Relations of Homo sapiens SLC46A1 in Recon X, through Pathway Commons
These relations were computed from reaction records, so a cited paper may support only one of the underlying steps.

SLC46A1 catalyses a step that precedes the step catalysed by DHFR [PMID 2248959, 6323448, 8662720, 17129779]; HMOX1 [PMID 12783778, 15226216, 15582353, 16143108, 16356137, 17156779 and 2 more]; HMOX2 [PMID 16143108, 16356137]; RRM1 [PMID 1631094, 6882460, 15153070]; RRM2 [PMID 1631094, 6882460, 15153070]; RRM2B [PMID 1631094, 6882460, 15153070].
SLC46A1 controls transport of the chemical Folate; ferroheme b [PMID 16143108].